Organism: Homo sapiens
Source: CORUM
Cell line: HEK293T cells
Purification: coimmunoprecipitation
Reference: PMID 28108526

Subunits (2):
- VAPB (VAMP associated protein B and C): Vesicle-associated membrane protein-associated protein B/C
- ACBD5 (acyl-CoA binding domain containing 5): Acyl-CoA-binding domain-containing protein 5

Complex: ACBD5-VAPB complex
Lipid exchange between the endoplasmic reticulum (ER) and peroxisomes is necessary for the synthesis and catabolism of lipids, the trafficking of cholesterol, and peroxisome biogenesis in mammalian cells. The ER-resident VAMP-associated proteins A and B (VAPA and VAPB) interact with the peroxisomal membrane protein acyl-CoA binding domain containing 5 (ACBD5) and this interaction is required to tether the two organelles together, thereby facilitating the lipid exchange between them (PMID: 28108526).
Functions: ether lipid biosynthetic process; regulation of peroxisome size; lipid homeostasis; endoplasmic reticulum-peroxisome tethering
